2,4,6-triaminopyrimidine
Rattus norvegicus, Comparative Toxicogenomics Database, MeSH C012070

Effects on cell and tissue processes:
- 2,4,6-triaminopyrimidine results in decreased monoatomic ion transport, in Kidney (PMID 307059)
- 2,4,6-triaminopyrimidine results in increased renal sodium excretion, in Kidney (PMID 307059)
